Pathway: phospholipid metabolism
Organism: Clostridium beijerinckii (strain ATCC 51743 / NCIMB 8052) (Clostridium acetobutylicum)

Class: Lipid metabolism

Member: Phosphate acyltransferase, gene plsX (Cbei_1168), UniProt A6LSM0, EC 2.3.1.274
  a fatty acyl-[ACP] + phosphate = an acyl phosphate + holo-[ACP] [RHEA:42292]
  Location: Cytoplasm
  Evidence for the pathway: by sequence model
